MKRN3
Type: protein
Organism: Homo sapiens
Identifier: Q13064
Protein name: E3 ubiquitin-protein ligase makorin-3

Curated causal relations that act on it:
1. Ub:E2 (complex: E2 conjugating enzyme, Ubiquitin) up-regulates the activity of MKRN3 by ubiquitination.
  Evidence (PMID 34199813; Homo sapiens): The ubiquitination process is mediated sequentially by three classes of enzymes consisting of a Ub-activating enzyme E1, a Ub-conjugating enzyme E2, and a Ub ligase E3. Ub is first activated by E1 in an adenosine 5′-triphosphate (ATP)-dependent manner t